protein-histidine N-methyltransferase
KEGG ortholog K19199
Symbol: SETD3
EC: 2.1.1.85

## Functional classification
* KEGG Orthology (KO) > Brite Hierarchies > Protein families: signaling and cellular processes > Cytoskeleton proteins
* Enzymes > 2. Transferases > 2.1  Transferring one-carbon groups > 2.1.1  Methyltransferases > 2.1.1.85  protein-histidine N-methyltransferase
* Cytoskeleton proteins > Eukaryotic cytoskeleton proteins > Actin filaments / Microfilaments > Actin-binding proteins > Others

## Genes in model organisms
* Homo sapiens (human): SETD3
* Mus musculus (house mouse): Setd3
* Drosophila melanogaster (fruit fly): Setd3
* Arabidopsis thaliana (thale cress): AT2G18850
* Rattus norvegicus (rat): Setd3
* Danio rerio (zebrafish): setd3
* Oryza sativa japonica (Japanese rice): 107276114, 4345051

## Cross-references
* GO: 0018064

## References
* Eom GH et al. Histone methyltransferase SETD3 regulates muscle differentiation. J Biol Chem 286:34733-42 (2011) doi:10.1074/jbc.M110.203307
